Hydrochloric Acid
Oncorhynchus mykiss, Comparative Toxicogenomics Database, MeSH D006851

Hydrochloric Acid results in decreased expression of mRNA:
- ATP4A, NBC (PMID 16985189)
